Type: synthetic organic, approved drug

Targets:
β1-adrenoceptor [ADRB1] (antagonist; pA2 8.5-9.2; human; PMID 15716385)
β1-adrenoceptor [Adrb1] (antagonist; pA2 9.0; rat; PMID 31837330)
β1-adrenoceptor [ADRB1] (antagonist, non-selective; pKi 7.3-9.4; human; PMID 10079020, 15655528, 10411574, 41485077)
β2-adrenoceptor [ADRB2] (antagonist, non-selective; pKi 8.3-9.9; human; PMID 10079020, 15655528, 10411574, 41485077)
β3-adrenoceptor [ADRB3] (antagonist, non-selective; pKi 6.8-7.3; human; PMID 10079020, 15655528, 10411574, 7557816)
β3-adrenoceptor [ADRB3] (antagonist; pA2 6.7-7.1; human; PMID 16129733)

Ligand: bupranolol